SynGO synapse annotation of Rpl23
Organism: Mus musculus
Type: Gene Ontology causal activity model
Rationale: 18/5/2018 Pim rule: NAS_CPLX_1 rationale: Ribosomes are present in the axonal compartment (Fig.1, RL22 used as marker protein using the RiboTag mouse line; electron and fluorescence microscopy) and protein translation is shown to occur in this compartment (PMID:27321671). RL23 is a generally accepted constituent of the ribosome. No functions of RL23 are known independent from the ribosomal complex. Inference to term "translation (GO:0006412)" occurs_in "presynapse (GO:0098793)" is trivial. C_ref CC: SynGO ID #1681 ("presynaptic ribosome") P_inf CC: SynGO ID #3156 P_inf CC additional: - Biesemann et al.(2014), PMID:24413018, TableS1, prep:synapse - Collins et al.(2006), PMID:16635246, consensus, prep:psd - Distler et al.(2014), PMID:25211037, Table S1, prep:synapse Complex membership: RL23protein is a fixed member of the 60S ribosomal subunit complex. - Shown in crystal structure (PMID:28138070, see Fig.1, name: ul14) - GO annotations to "structural constituent of ribosome (GO:0003735)" (ISO and IEA). Experimental description: "In-depth protein profiling of the postsynaptic density from mouse hippocampus using data-independent acquisition proteomics."

Annotated activities:
1. activity of Rpl23 [PMID 25211037]
   part of: translation at presynapse [PMID 25211037]

Gene products: Rpl23